Organism: Homo sapiens
Location: Cell membrane; Single-pass type I membrane protein
General function: Involved in calcium ion binding
Specific function: Potential calcium-dependent cell-adhesion protein. May be involved in the establishment and maintenance of specific neuronal connections in the brain
Domains: Cadherin (PF00028), Cadherin_2 (PF08266)

Associated metabolites
Calcium

Gene Ontology
Component: cell part; membrane; plasma membrane
Function: ion binding; cation binding; metal ion binding; binding; calcium ion binding
Process: cellular process; cell adhesion; cell-cell adhesion; homophilic cell adhesion

References
PMID 15372022, PMID 10380929

Protein: Protocadherin gamma-A3 (gene PCDHGA3, UniProt Q9Y5H0, HMDBP07912, locus 5q31); also called PCDH-gamma-A3